Complex: WHY1 complex
Organism: Arabidopsis thaliana
Complex Portal accession: CPX-1337
Also called: Whirly-1 complex; Whirly 1 complex
Assembly: Homotetramer

Modulates DNA repair in plant chloroplasts by binding single-stranded DNA in a non-sequence-specific manner. Regulates telomere-length homeostasis by binding the telomere end. Contributes to both basal and specific defense responses. Transcription can be induced by salicylic acid (SA).

Gene Ontology: systemic acquired resistance (GO:0009627); chromosome, telomeric region (GO:0000781); single-stranded DNA binding (GO:0003697); mRNA binding (GO:0003729); DNA repair (GO:0006281); telomeric DNA binding (GO:0042162); chloroplast (GO:0009507); salicylic acid mediated signaling pathway (GO:0009863); regulation of telomere maintenance (GO:0032204); DNA repair complex (GO:1990391)

Components:
1. WHY1 (Single-stranded DNA-binding protein WHY1, chloroplastic, UniProt Q9M9S3), 4 copies

PDB structures: 4koo
Evidence: physical interaction evidence used in manual assertion (ECO:0000353)